RHEA:21248: RNA-directed RNA polymerase (part 13 of 13)

Enzyme classification: EC 2.7.7.48, RNA-directed RNA polymerase; EC 2.7.7.6, DNA-directed RNA polymerase
Equation: RNA(n) + a ribonucleoside 5'-triphosphate = RNA(n+1) + diphosphate
Participants:
- RNA(n): POLYMER:14527; formula H2O(C5H7O6PR)n, charge (0)(-1)n; polymer of CHEBI:140395
- a ribonucleoside 5'-triphosphate [nucleoside 5'-triphoshate(4−)]: CHEBI:61557; formula C5H8O13P3R, charge -4; SMILES *[C@@H]1O[C@H](COP(=O)([O-])OP(=O)([O-])OP(=O)([O-])[O-])[C@@H](O)[C@H]1O
- RNA(n+1): POLYMER:17342; formula H2O(C5H7O6PR)n+1, charge (0)(-1)n+1; polymer of CHEBI:140395
- diphosphate [diphosphate(3−)]: CHEBI:33019; formula HO7P2, charge -3; SMILES O=P([O-])([O-])OP(=O)([O-])O
Status: approved, chemically balanced.
Gene Ontology function: GO:0034062 5'-3' RNA polymerase activity
Cross-references: EcoCyc DNA-DIRECTED-RNA-POLYMERASE-RXN; MetaCyc DNA-DIRECTED-RNA-POLYMERASE-RXN; MetaCyc RNA-DIRECTED-RNA-POLYMERASE-RXN; KEGG R00444

- Thermus thermophilus: rpoA, DNA-directed RNA polymerase subunit alpha (Q9Z9H6)
- Thermus thermophilus (strain ATCC BAA-163 / DSM 7039 / HB27): rpoB, DNA-directed RNA polymerase subunit beta (Q72HM5; by sequence model); rpoC, DNA-directed RNA polymerase subunit beta' (Q72HM6; by sequence model); rpoA, DNA-directed RNA polymerase subunit alpha (Q72I32; by sequence model); rpoZ, DNA-directed RNA polymerase subunit omega (Q72ID6; by sequence model)
- Thinopyrum bessarabicum (Wheatgrass) (Elytrigia bessarabica): rpoA, DNA-directed RNA polymerase subunit alpha (P92439; by sequence model)
- Thinopyrum elongatum (Tall wheatgrass) (Elymus elongatus): rpoA, DNA-directed RNA polymerase subunit alpha (Q8MAI6; by sequence model)
- Thioalkalivibrio sulfidiphilus (strain HL-EbGR7): rpoZ, DNA-directed RNA polymerase subunit omega (B8GQN1; by sequence model); rpoA, DNA-directed RNA polymerase subunit alpha (B8GV33; by sequence model); rpoB, DNA-directed RNA polymerase subunit beta (B8GV65; by sequence model)
- Thiobacillus denitrificans (strain ATCC 25259 / T1): rpoZ, DNA-directed RNA polymerase subunit omega (Q3SLI5; by sequence model); rpoA, DNA-directed RNA polymerase subunit alpha (Q3SLM4; by sequence model); rpoC, DNA-directed RNA polymerase subunit beta' (Q3SLQ5; by sequence model); rpoB, DNA-directed RNA polymerase subunit beta (Q3SLQ6; by sequence model)
- Thogoto virus (isolate SiAr 126) (Tho): Segment 2, RNA-directed RNA polymerase catalytic subunit (O41353; by sequence model)
- Tibrogargan virus (strain CS132) (TIBV): L, RNA-directed RNA polymerase L (D8V078; by sequence model)
- Tick-borne encephalitis virus (strain Hypr) (TBEV): Genome polyprotein (Q01299; by sequence model)
- Tick-borne encephalitis virus European subtype (strain Neudoerfl) (NEUV) (Neudoerfl virus): Genome polyprotein (P14336; by sequence model)
- Tick-borne encephalitis virus Far Eastern subtype (strain Sofjin) (SOFV) (Sofjin virus): Genome polyprotein (P07720; by sequence model)
- Tick-borne powassan virus (strain LB) (POWV) (Powassan virus): Genome polyprotein (Q04538; by sequence model)
- Tobacco etch virus (TEV): Genome polyprotein (P04517; by sequence model)
- Tobacco mild green mosaic virus (TMGMV) (TMV strain U2): Replicase large subunit (P18339; by sequence model)
- Tobacco mosaic virus (strain B935A) (TMV): Replicase large subunit (Q9YQ08; by sequence model)
- Tobacco mosaic virus (strain Korean NC 82) (TMV): Replicase large subunit (P30738; by sequence model)
- Tobacco mosaic virus (strain OM) (TMV): Replicase large subunit (O93058; by sequence model)
- Tobacco mosaic virus (strain Rakkyo) (TMV-R): Replicase large subunit (Q98745; by sequence model)
- Tobacco mosaic virus (strain vulgare) (TMV) (Tobacco mosaic virus (strain U1)): Replicase large subunit (P03586; by sequence model)
- Tobacco necrosis virus (strain A) (TNV-A): ORF1, RNA-directed RNA polymerase (P22958; by sequence model)
- Tobacco necrosis virus (strain D) (TNV-D): ORF1, RNA-directed RNA polymerase (P27209; by sequence model)
- Tobacco rattle virus (isolate PpK20) (TRV): Replicase large subunit (Q9J942; by sequence model)
- Tobacco rattle virus (strain PSG): Replicase large subunit (P05079)
- Tobacco rattle virus (strain SYM): Replicase large subunit (P05080; by sequence model)
- Tobacco ringspot virus (TobRV) (TRSV): RNA1 polyprotein (Q88893; by sequence model)
- Tobacco streak virus (strain WC) (TSV): ORF2a, RNA-directed RNA polymerase 2a (P89678; by sequence model)
- Tobacco vein mottling virus (TVMV): Genome polyprotein (P09814; by sequence model)
- Tobamovirus Ob: Replicase large subunit (P90211; by sequence model)
- Tolumonas auensis (strain DSM 9187 / NBRC 110442 / TA 4): rpoA, DNA-directed RNA polymerase subunit alpha (C4L7V5; by sequence model); rpoZ, DNA-directed RNA polymerase subunit omega (C4L810; by sequence model); rpoC, DNA-directed RNA polymerase subunit beta' (C4LBV1; by sequence model); rpoB, DNA-directed RNA polymerase subunit beta (C4LBV2; by sequence model)
- Tomato aspermy virus (TAV): ORF2a, RNA-directed RNA polymerase 2a (P29035; by sequence model)
- Tomato black ring virus (strain MJ) (TBRV): RNA1 polyprotein (Q8B8X3; by sequence model)
- Tomato brown rugose fruit virus (isolate TOBRFV/Tomato/Jordan/Tom1-Jo/2015) (ToBRFV): Replicase large subunit (A0A0S2T050; by sequence model)
- Tomato bushy stunt virus (strain Cherry) (TBSV): ORF1, RNA-directed RNA polymerase (P15962; by sequence model)
- Tomato mosaic virus (strain Kazakh K1) (ToMV) (TMV strain K1): Replicase large subunit (Q9Q1T8; by sequence model)
- Tomato mosaic virus (strain Kazakh K2) (ToMV) (TMV strain K2): Replicase large subunit (P89676; by sequence model)
- Tomato mosaic virus (strain L) (ToMV) (TMV strain tomato): Replicase large subunit (P03587; by sequence model)
- Tomato mosaic virus (strain S-1) (ToMV): Replicase large subunit (Q9YKD6; by sequence model)
- Tomato ringspot virus (isolate raspberry) (ToRSV): RNA1 polyprotein (P29150; by sequence model)
- Tomato spotted wilt virus (strain Brazilian Br-01) (TSWV): L, RNA-directed RNA polymerase L (P28976; by sequence model)
- Tomato torrado virus (isolate Solanum lycopersicum/Spain/PRIToTV0301/-) (ToTV): RNA1 polyprotein (A1XIP9; by sequence model)
- Toscana virus (Tos): L, RNA-directed RNA polymerase L (P37800; by sequence model)
- Toxoplasma gondii: rpoB, DNA-directed RNA polymerase subunit beta (Q9MTD3)
- Treponema denticola (strain ATCC 35405 / DSM 14222 / CIP 103919 / JCM 8153 / KCTC 15104): rpoB, DNA-directed RNA polymerase subunit beta (Q73JJ7; by sequence model); rpoC, DNA-directed RNA polymerase subunit beta' (Q73JJ8; by sequence model); rpoA, DNA-directed RNA polymerase subunit alpha (Q73PK8; by sequence model)
- Treponema pallidum (strain DSM 117211 / Nichols): rpoA, DNA-directed RNA polymerase subunit alpha (O83242; by sequence model); rpoB, DNA-directed RNA polymerase subunit beta (O83269; by sequence model); rpoC, DNA-directed RNA polymerase subunit beta' (O83270; by sequence model); rpoZ, DNA-directed RNA polymerase subunit omega (O83699)
- Treponema pallidum subsp. pallidum (strain SS14): rpoC, DNA-directed RNA polymerase subunit beta' (B2S2I9; by sequence model)
- Trichlorobacter lovleyi (strain ATCC BAA-1151 / DSM 17278 / SZ) (Geobacter lovleyi): rpoZ, DNA-directed RNA polymerase subunit omega (B3E4R5; by sequence model); rpoB, DNA-directed RNA polymerase subunit beta (B3E7S8; by sequence model); rpoC, DNA-directed RNA polymerase subunit beta' (B3E7S9; by sequence model)
- Trichodesmium erythraeum (strain IMS101): rpoZ, DNA-directed RNA polymerase subunit omega (Q10YY8; by sequence model); rpoA, DNA-directed RNA polymerase subunit alpha (Q110D1; by sequence model); rpoB, DNA-directed RNA polymerase subunit beta (Q110H1; by sequence model); rpoC1, DNA-directed RNA polymerase subunit gamma (Q110H2; by sequence model); rpoC2, DNA-directed RNA polymerase subunit beta' (Q110H3; by sequence model)
- Trichormus variabilis (strain ATCC 29413 / PCC 7937) (Anabaena variabilis): rpoC2, DNA-directed RNA polymerase subunit beta' (Q3M5C8; by sequence model); rpoC1, DNA-directed RNA polymerase subunit gamma (Q3M5C9; by sequence model); rpoB, DNA-directed RNA polymerase subunit beta (Q3M5D0; by sequence model); rpoZ, DNA-directed RNA polymerase subunit omega (Q3MBJ9; by sequence model); rpoA, DNA-directed RNA polymerase subunit alpha (Q3MF97; by sequence model)
- Trieres chinensis (Marine centric diatom) (Odontella sinensis): rpoA, DNA-directed RNA polymerase subunit alpha (P49465; by sequence model); rpoB, DNA-directed RNA polymerase subunit beta (P49466; by sequence model); rpoC1, DNA-directed RNA polymerase subunit beta' (P49467; by sequence model); rpoC2, DNA-directed RNA polymerase subunit beta'' (P49468; by sequence model)
- Triticum aestivum (Wheat): rpoA, DNA-directed RNA polymerase subunit alpha (P12073; by sequence model); rpoB, DNA-directed RNA polymerase subunit beta (Q9XPS7; by sequence model); rpoC1, DNA-directed RNA polymerase subunit beta' (Q9XPS8; by sequence model); rpoC2, DNA-directed RNA polymerase subunit beta'' (Q9XPS9; by sequence model)
- Triticum mosaic virus (isolate Triticum aestivum/United States/U06-123/2006) (TriMV): Genome polyprotein (A4KZ49; by sequence model)
- Tropheryma whipplei (Whipple's bacillus) (Tropheryma whippelii): rpoB, DNA-directed RNA polymerase subunit beta (P59643; by sequence model)
- Tropheryma whipplei (strain TW08/27) (Whipple's bacillus): rpoB, DNA-directed RNA polymerase subunit beta (P59642; by sequence model); rpoZ, DNA-directed RNA polymerase subunit omega (Q820D7; by sequence model); rpoA, DNA-directed RNA polymerase subunit alpha (Q820D8; by sequence model); rpoC, DNA-directed RNA polymerase subunit beta' (Q820D9; by sequence model)
- Tropheryma whipplei (strain Twist) (Whipple's bacillus): rpoA, DNA-directed RNA polymerase subunit alpha (Q820D4; by sequence model); rpoZ, DNA-directed RNA polymerase subunit omega (Q820D5; by sequence model); rpoC, DNA-directed RNA polymerase subunit beta' (Q820D6; by sequence model); rpoB, DNA-directed RNA polymerase subunit beta (Q93GF2; by sequence model)
- Trypanosoma brucei brucei: DNA-directed RNA polymerase III subunit RPC1 (P08968); TRP11, DNA-directed RNA polymerase I subunit RPA1 (P16355); TRP5.9, DNA-directed RNA polymerase II subunit RPB1-B (P17545); TRP4.8, DNA-directed RNA polymerase II subunit RPB1-A (P17546)
- Tula orthohantavirus (TULV) (Tula virus): RNA-directed RNA polymerase L (Q9YQR5; by sequence model)
- Tupaia virus (isolate Tupaia/Thailand/-/1986) (TUPV): L, RNA-directed RNA polymerase L (Q4VKV2; by sequence model)
- Tupiella akineta (Green alga) (Pseudendoclonium akinetum): rpoA, DNA-directed RNA polymerase subunit alpha (Q3ZJ77; by sequence model); rpoC2, DNA-directed RNA polymerase subunit beta'' (Q3ZJ90; by sequence model); rpoC1, DNA-directed RNA polymerase subunit beta' (Q3ZJ92; by sequence model); rpoB, DNA-directed RNA polymerase subunit beta (Q3ZJ93; by sequence model)
- Turkey astrovirus 1 (TAstV-1): ORF1, Non-structural polyprotein 1AB (Q9JH69; by sequence model); ORF1, Non-structural polyprotein 1A (Q9JH70)
- Turkey astrovirus 2 (TAstV-2): ORF1, Non-structural polyprotein 1AB (Q9ILI5; by sequence model); ORF1, Non-structural polyprotein 1A (Q9ILI6)
- Turkey coronavirus (strain Minnesota) (TCoV) (TCV): rep, Replicase polyprotein 1ab (Q9WQ76; by sequence model)
- Turnip crinkle virus (TCV): ORF1, RNA-directed RNA polymerase (P17460; by sequence model)
- Turnip mosaic virus (strain Japanese) (TuMV): Genome polyprotein (P89509; by sequence model)
- Turnip mosaic virus (strain Quebec) (TuMV): Genome polyprotein (Q02597; by sequence model)
- Turnip vein-clearing virus (TVCV): Replicase large subunit (Q88920; by sequence model)
- Turnip yellow mosaic virus: Non-structural replication polyprotein (P10358; by sequence model)
- Turnip yellow mosaic virus (isolate Australia): Non-structural replication polyprotein (P20128; by sequence model)
- Turnip yellow mosaic virus (isolate TYMC): Non-structural replication polyprotein (P28477; by sequence model)
- Turnip yellows virus (isolate FL-1) (TuYV) (BWYV-FL1): ORF1/ORF2, Protein P1-P2 (P09507; by sequence model)
- Ureaplasma parvum serovar 3 (strain ATCC 27815 / 27 / NCTC 11736): rpoB, DNA-directed RNA polymerase subunit beta (B1AIH5; by sequence model); rpoC, DNA-directed RNA polymerase subunit beta' (B1AIH6; by sequence model)
- Ureaplasma parvum serovar 3 (strain ATCC 700970): rpoA, DNA-directed RNA polymerase subunit alpha (Q9PQN4; by sequence model); rpoC, DNA-directed RNA polymerase subunit beta' (Q9PQV5; by sequence model); rpoB, DNA-directed RNA polymerase subunit beta (Q9PQV6; by sequence model)
- Ureaplasma urealyticum serovar 10 (strain ATCC 33699 / Western): rpoB, DNA-directed RNA polymerase subunit beta (B5ZAZ3; by sequence model); rpoC, DNA-directed RNA polymerase subunit beta' (B5ZAZ4; by sequence model)
- Usutu virus (USUV): Genome polyprotein (Q5WPU5; by sequence model)
- Uukuniemi virus (strain S23) (UUKV): L, RNA-directed RNA polymerase L (P33453; by sequence model)
- Vaccinia virus (strain Ankara) (VACV): OPG066, DNA-directed RNA polymerase 30 kDa polypeptide (O57187); OPG105, DNA-directed RNA polymerase 147 kDa polypeptide (O57204); RPO132, DNA-directed RNA polymerase 133 kDa polypeptide (O57230); RPO35, DNA-directed RNA polymerase 35 kDa subunit (O57233); OPG090, DNA-directed RNA polymerase 7 kDa subunit (P68314); OPG131, DNA-directed RNA polymerase 19 kDa subunit (Q76ZQ8); OPG119, DNA-directed RNA polymerase 18 kDa subunit (Q76ZS0; by similarity)
- Vaccinia virus (strain Copenhagen) (VACV): OPG105, DNA-directed RNA polymerase 147 kDa polypeptide (P20504; by similarity); OPG119, DNA-directed RNA polymerase 18 kDa subunit (P21034; by similarity); OPG066, DNA-directed RNA polymerase 30 kDa polypeptide (P21082); OPG156, DNA-directed RNA polymerase 35 kDa subunit (P21087; by similarity); OPG090, DNA-directed RNA polymerase 7 kDa subunit (P68315); OPG103, DNA-directed RNA polymerase 22 kDa subunit (P68608; by similarity); OPG131, DNA-directed RNA polymerase 19 kDa subunit (P68610); OPG151, DNA-directed RNA polymerase 133 kDa polypeptide (P68694; by similarity)
- Vaccinia virus (strain Tian Tan) (VACV): OPG090, DNA-directed RNA polymerase 7 kDa subunit (P68316); RPO35, DNA-directed RNA polymerase 35 kDa subunit (Q77TH6); RPO132, DNA-directed RNA polymerase 133 kDa polypeptide (Q9JF79)
- Vaccinia virus (strain Western Reserve) (VACV) (Vaccinia virus (strain WR)): OPG119, DNA-directed RNA polymerase 18 kDa subunit (P04310); OPG105, DNA-directed RNA polymerase 147 kDa polypeptide (P07392; by similarity); OPG066, DNA-directed RNA polymerase 30 kDa polypeptide (P21603); OPG156, DNA-directed RNA polymerase 35 kDa subunit (P24757); OPG090, DNA-directed RNA polymerase 7 kDa subunit (P68317); OPG103, DNA-directed RNA polymerase 22 kDa subunit (P68609); OPG131, DNA-directed RNA polymerase 19 kDa subunit (P68611); OPG151, DNA-directed RNA polymerase 133 kDa polypeptide (Q76ZP7)
- Variola virus: OPG105, DNA-directed RNA polymerase 147 kDa polypeptide (P0DOO2; by similarity); OPG151, DNA-directed RNA polymerase 133 kDa polypeptide (P0DST4; by similarity); OPG090, DNA-directed RNA polymerase 7 kDa subunit (P0DSU8); OPG119, DNA-directed RNA polymerase 18 kDa subunit (P0DSY0; by similarity)
- Variola virus (isolate Human/India/Ind3/1967) (VARV) (Smallpox virus): OPG105, DNA-directed RNA polymerase 147 kDa polypeptide (P0DOO1; by similarity); OPG151, DNA-directed RNA polymerase 133 kDa polypeptide (P0DST3; by similarity); OPG090, DNA-directed RNA polymerase 7 kDa subunit (P0DSU7); OPG119, DNA-directed RNA polymerase 18 kDa subunit (P0DSX9; by similarity); OPG103, DNA-directed RNA polymerase 22 kDa subunit (P33054; by similarity); OPG066, DNA-directed RNA polymerase 30 kDa polypeptide (P33796); OPG156, DNA-directed RNA polymerase 35 kDa subunit (P33812; by similarity); OPG131, DNA-directed RNA polymerase 19 kDa subunit (P33813)
- Variovorax paradoxus (strain S110): rpoC, DNA-directed RNA polymerase subunit beta' (C5CKF4; by sequence model); rpoA, DNA-directed RNA polymerase subunit alpha (C5CQ75; by sequence model); rpoZ, DNA-directed RNA polymerase subunit omega (C5CYY0; by sequence model)
- Venezuelan equine encephalitis virus (VEEV): Polyprotein P1234 (Q8V294; by sequence model)
- Venezuelan equine encephalitis virus (strain 3880) (VEEV): Polyprotein P1234 (P36327; by sequence model)
- Venezuelan equine encephalitis virus (strain Mena II) (VEEV): Polyprotein P1234 (Q9WJC7; by sequence model)
- Venezuelan equine encephalitis virus (strain P676) (VEEV): Polyprotein P1234 (P36328; by sequence model)
- Venezuelan equine encephalitis virus (strain Trinidad donkey) (VEEV): Polyprotein P1234 (P27282; by sequence model)
- Verminephrobacter eiseniae (strain EF01-2): rpoB, DNA-directed RNA polymerase subunit beta (A1WK55; by sequence model); rpoC, DNA-directed RNA polymerase subunit beta' (A1WK56; by sequence model); rpoA, DNA-directed RNA polymerase subunit alpha (A1WK92; by sequence model); rpoZ, DNA-directed RNA polymerase subunit omega (A1WQL7; by sequence model)
- Vesicomyosocius okutanii subsp. Calyptogena okutanii (strain HA): rpoC, DNA-directed RNA polymerase subunit beta' (A5CW24; by sequence model); rpoB, DNA-directed RNA polymerase subunit beta (A5CW25; by sequence model); rpoZ, DNA-directed RNA polymerase subunit omega (A5CX12; by sequence model); rpoA, DNA-directed RNA polymerase subunit alpha (A5CXI9; by sequence model)
- Vesicular exanthema of swine virus serotype A48 (isolate Swine/United States/A48/1948) (VESV): ORF1, Genome polyprotein (Q9DUN3; by sequence model)
- Vesicular stomatitis Indiana virus (strain 85CLB South America) (VSIV): L, RNA-directed RNA polymerase L (Q8B0H5; by sequence model)
- Vesicular stomatitis Indiana virus (strain 94GUB Central America) (VSIV): L, RNA-directed RNA polymerase L (Q8B0H0; by sequence model)
- Vesicular stomatitis Indiana virus (strain 98COE North America) (VSIV): L, RNA-directed RNA polymerase L (Q8B0I0; by sequence model)
- Vesicular stomatitis Indiana virus (strain Mudd-Summers) (VSIV): L, RNA-directed RNA polymerase L (Q98776; by sequence model)
- Vesicular stomatitis Indiana virus (strain San Juan) (VSIV): L, RNA-directed RNA polymerase L (P03523; by sequence model)
- Vesicular stomatitis New Jersey virus (strain Hazelhurst subtype Hazelhurst) (VSNJV): L, RNA-directed RNA polymerase L (P13615; by sequence model)
- Vesicular stomatitis New Jersey virus (strain Ogden subtype Concan) (VSNJV): L, RNA-directed RNA polymerase L (P16379; by sequence model)
- Vibrio atlanticus (strain LGP32) (Vibrio splendidus (strain Mel32)): rpoZ, DNA-directed RNA polymerase subunit omega (B7VHI0; by sequence model); rpoA, DNA-directed RNA polymerase subunit alpha (B7VLD2; by sequence model)
- Vibrio campbellii (strain ATCC BAA-1116): rpoC, DNA-directed RNA polymerase subunit beta' (A7MXF0; by sequence model); rpoB, DNA-directed RNA polymerase subunit beta (A7MXF1; by sequence model); rpoA, DNA-directed RNA polymerase subunit alpha (A7N0H8; by sequence model)
- Vibrio cholerae serotype O1 (strain ATCC 39315 / El Tor Inaba N16961): rpoZ, DNA-directed RNA polymerase subunit omega (Q9KNM3); rpoA, DNA-directed RNA polymerase subunit alpha (Q9KP08; by sequence model); rpoC, DNA-directed RNA polymerase subunit beta' (Q9KV29; by sequence model); rpoB, DNA-directed RNA polymerase subunit beta (Q9KV30; by sequence model)
- Vibrio cholerae serotype O1 (strain ATCC 39541 / Classical Ogawa 395 / O395): rpoB, DNA-directed RNA polymerase subunit beta (A5F3P5; by sequence model); rpoC, DNA-directed RNA polymerase subunit beta' (A5F3P6; by sequence model); rpoZ, DNA-directed RNA polymerase subunit omega (A5F4S8; by sequence model); rpoA, DNA-directed RNA polymerase subunit alpha (A5F572; by sequence model)
- Vibrio cholerae serotype O1 (strain M66-2): rpoA, DNA-directed RNA polymerase subunit alpha (C3LRN3; by sequence model); rpoZ, DNA-directed RNA polymerase subunit omega (C3LSD6; by sequence model)
- Vibrio parahaemolyticus serotype O3:K6 (strain RIMD 2210633): rpoB, DNA-directed RNA polymerase subunit beta (Q87KQ4; by sequence model); rpoC, DNA-directed RNA polymerase subunit beta' (Q87KQ5; by sequence model); rpoA, DNA-directed RNA polymerase subunit alpha (Q87SZ0; by sequence model); rpoZ, DNA-directed RNA polymerase subunit omega (Q87TB0; by sequence model)
- Vibrio vulnificus (strain CMCP6): rpoC, DNA-directed RNA polymerase subunit beta' (Q8DD19; by sequence model); rpoB, DNA-directed RNA polymerase subunit beta (Q8DD20; by sequence model); rpoZ, DNA-directed RNA polymerase subunit omega (Q8DDV5; by sequence model); rpoA, DNA-directed RNA polymerase subunit alpha (Q8DE63; by sequence model)
- Vibrio vulnificus (strain YJ016): rpoB, DNA-directed RNA polymerase subunit beta (Q7MGR8; by sequence model); rpoC, DNA-directed RNA polymerase subunit beta' (Q7MGS0; by sequence model); rpoA, DNA-directed RNA polymerase subunit alpha (Q7MPG4; by sequence model); rpoZ, DNA-directed RNA polymerase subunit omega (Q7MPX0; by sequence model)
- Vitis vinifera (Grape): rpoA, DNA-directed RNA polymerase subunit alpha (Q0ZIY7; by sequence model); rpoB, DNA-directed RNA polymerase subunit beta (Q0ZJ28; by sequence model); rpoC1, DNA-directed RNA polymerase subunit beta' (Q0ZJ29; by sequence model); rpoC2, DNA-directed RNA polymerase subunit beta'' (Q0ZJ30; by sequence model)
- Watermelon mosaic virus II (isolate Australia): Genome polyprotein (P20235; by sequence model)
- Watermelon mosaic virus II (isolate Tonga) (Vanilla necrosis potyvirus) (VNV): Genome polyprotein (Q89251; by sequence model)
- Watermelon mosaic virus II (isolate USA): Genome polyprotein (P18478; by sequence model)
- Weissella hellenica: rpoC, DNA-directed RNA polymerase subunit beta' (P96177; by sequence model)
- Weissella paramesenteroides (Leuconostoc paramesenteroides): rpoC, DNA-directed RNA polymerase subunit beta' (P96178; by sequence model)
- Welwitschia mirabilis (Tree tumbo) (Welwitschia bainesii): rpoC1, DNA-directed RNA polymerase subunit beta' (B2Y1V6; by sequence model); rpoC2, DNA-directed RNA polymerase subunit beta'' (B2Y1V7; by sequence model)
- Wesselsbron virus (WSLV): Genome polyprotein (C5H431; by sequence model)
- West Nile virus (WNV): Genome polyprotein (P06935; by sequence model)
- West Nile virus (strain NY-99) (WNV) (West Nile virus (strain NY-1999)): GP1, Genome polyprotein (Q9Q6P4; by sequence model)
- Western equine encephalitis virus (WEEV): Polyprotein P1234 (P13896; by sequence model)
- Whataroa virus (WHATV): Polyprotein P1234 (H6SU08; by sequence model)
- White bream virus (isolate Blicca bjoerkna L./Germany/DF24/00) (WBV): rep, Replicase polyprotein 1ab (Q008X6)
- White clover cryptic virus 1 (isolate Boccardo/2004) (WCCV-1): RNA-directed RNA polymerase (Q64FP0)
- White clover mosaic virus (strain M) (WCMV): RNA replication protein (P09498; by sequence model)
- White clover mosaic virus (strain O) (WCMV): RNA replication protein (P15402; by sequence model)
- Whitewater Arroyo mammarenavirus (isolate Rat/United States/AV 9310135/1995) (WWAV): L, RNA-directed RNA polymerase L (B2ZDY2; by sequence model)
- Wigglesworthia glossinidia brevipalpis: rpoA, DNA-directed RNA polymerase subunit alpha (Q8D1Y8; by sequence model); rpoC, DNA-directed RNA polymerase subunit beta' (Q8D232; by sequence model); rpoB, DNA-directed RNA polymerase subunit beta (Q8D233; by sequence model); rpoZ, DNA-directed RNA polymerase subunit omega (Q8D2E9; by sequence model)
- Wolbachia pipientis: rpoB, DNA-directed RNA polymerase subunit beta (Q93MK7; by sequence model)
- Wolbachia pipientis subsp. Culex pipiens (strain wPip): rpoZ, DNA-directed RNA polymerase subunit omega (B3CMP5; by sequence model)
- Wolbachia pipientis wMel: rpoZ, DNA-directed RNA polymerase subunit omega (Q73FM5; by sequence model); rpoA, DNA-directed RNA polymerase subunit alpha (Q73HA9; by sequence model); rpoBC, Bifunctional DNA-directed RNA polymerase subunit beta-beta' (Q73IW9; by sequence model)
- Wolbachia sp. subsp. Brugia malayi (strain TRS): rpoBC, Bifunctional DNA-directed RNA polymerase subunit beta-beta' (Q5GRY9; by sequence model); rpoZ, DNA-directed RNA polymerase subunit omega (Q5GSP9; by sequence model); rpoA, DNA-directed RNA polymerase subunit alpha (Q5GSW7; by sequence model)
- Wolbachia sp. subsp. Drosophila simulans (strain wRi): rpoZ, DNA-directed RNA polymerase subunit omega (C0R512; by sequence model)
- Wolinella succinogenes (strain ATCC 29543 / DSM 1740 / CCUG 13145 / JCM 31913 / LMG 7466 / NCTC 11488 / FDC 602W) (Vibrio succinogenes): rpoA, DNA-directed RNA polymerase subunit alpha (Q7M8F7; by sequence model); rpoBC, Bifunctional DNA-directed RNA polymerase subunit beta-beta' (Q7MA56; by sequence model); rpoZ, DNA-directed RNA polymerase subunit omega (Q7MSQ0; by sequence model)
- Xanthobacter versatilis: rpoB, DNA-directed RNA polymerase subunit beta (A7IKQ0; by sequence model); rpoC, DNA-directed RNA polymerase subunit beta' (A7IKQ1; by sequence model); rpoZ, DNA-directed RNA polymerase subunit omega (A7IM18; by sequence model); rpoA, DNA-directed RNA polymerase subunit alpha (A7IPP6; by sequence model)
- Xanthomonas campestris pv. campestris (strain 8004): rpoB, DNA-directed RNA polymerase subunit beta (Q4URD2; by sequence model); rpoC, DNA-directed RNA polymerase subunit beta' (Q4URD3; by sequence model); rpoA, DNA-directed RNA polymerase subunit alpha (Q4URG3; by sequence model); rpoZ, DNA-directed RNA polymerase subunit omega (Q4UY42; by sequence model)
- Xanthomonas campestris pv. campestris (strain ATCC 33913 / DSM 3586 / NCPPB 528 / LMG 568 / P 25): rpoA, DNA-directed RNA polymerase subunit alpha (P0A0Y1); rpoZ, DNA-directed RNA polymerase subunit omega (P66733; by sequence model); rpoC, DNA-directed RNA polymerase subunit beta' (Q8PC55; by sequence model); rpoB, DNA-directed RNA polymerase subunit beta (Q8PC56; by sequence model)
- Xanthomonas campestris pv. campestris (strain B100): rpoZ, DNA-directed RNA polymerase subunit omega (B0RP99; by sequence model); rpoA, DNA-directed RNA polymerase subunit alpha (B0RU58; by sequence model); rpoC, DNA-directed RNA polymerase subunit beta' (B0RU88; by sequence model); rpoB, DNA-directed RNA polymerase subunit beta (B0RU89; by sequence model)
- Xanthomonas citri pv. citri (strain 306): rpoA, DNA-directed RNA polymerase subunit alpha (P0A0Y2; by sequence model); rpoZ, DNA-directed RNA polymerase subunit omega (P66732; by sequence model); rpoC, DNA-directed RNA polymerase subunit beta' (Q8PNS9; by sequence model); rpoB, DNA-directed RNA polymerase subunit beta (Q8PNT0; by sequence model)
- Xanthomonas euvesicatoria pv. vesicatoria (strain 85-10) (Xanthomonas campestris pv. vesicatoria): rpoZ, DNA-directed RNA polymerase subunit omega (Q3BPS1; by sequence model); rpoA, DNA-directed RNA polymerase subunit alpha (Q3BWV9; by sequence model); rpoC, DNA-directed RNA polymerase subunit beta' (Q3BWZ0; by sequence model); rpoB, DNA-directed RNA polymerase subunit beta (Q3BWZ1; by sequence model)
- Xanthomonas oryzae pv. oryzae (strain KACC10331 / KXO85): rpoB, DNA-directed RNA polymerase subunit beta (Q5GWS6; by sequence model); rpoA, DNA-directed RNA polymerase subunit alpha (Q5GWV9; by sequence model); rpoZ, DNA-directed RNA polymerase subunit omega (Q5H3R9; by sequence model); rpoC, DNA-directed RNA polymerase subunit beta' (Q8KTH8; by sequence model)
- Xanthomonas oryzae pv. oryzae (strain MAFF 311018): rpoB, DNA-directed RNA polymerase subunit beta (Q2NZX8; by sequence model); rpoC, DNA-directed RNA polymerase subunit beta' (Q2NZX9; by sequence model); rpoA, DNA-directed RNA polymerase subunit alpha (Q2P009; by sequence model); rpoZ, DNA-directed RNA polymerase subunit omega (Q2P6M7; by sequence model)
- Xanthomonas oryzae pv. oryzae (strain PXO99A): rpoB, DNA-directed RNA polymerase subunit beta (B2SQQ1; by sequence model); rpoC, DNA-directed RNA polymerase subunit beta' (B2SQQ2; by sequence model); rpoA, DNA-directed RNA polymerase subunit alpha (B2SQT4; by sequence model)
- Xylella fastidiosa (strain 9a5c): rpoA, DNA-directed RNA polymerase subunit alpha (P66712; by sequence model); rpoB, DNA-directed RNA polymerase subunit beta (Q9PA86; by sequence model); rpoC, DNA-directed RNA polymerase subunit beta' (Q9PA87; by sequence model); rpoZ, DNA-directed RNA polymerase subunit omega (Q9PD77)
- Xylella fastidiosa (strain M12): rpoA, DNA-directed RNA polymerase subunit alpha (B0U5M3; by sequence model); rpoC, DNA-directed RNA polymerase subunit beta' (B0U5X6; by sequence model); rpoB, DNA-directed RNA polymerase subunit beta (B0U5X7; by sequence model); rpoZ, DNA-directed RNA polymerase subunit omega (B0U6W4; by sequence model)
- Xylella fastidiosa (strain M23): rpoA, DNA-directed RNA polymerase subunit alpha (B2I8J3; by sequence model); rpoC, DNA-directed RNA polymerase subunit beta' (B2IA67; by sequence model); rpoB, DNA-directed RNA polymerase subunit beta (B2IA68; by sequence model)
- Xylella fastidiosa (strain Temecula1 / ATCC 700964): rpoA, DNA-directed RNA polymerase subunit alpha (P66713; by sequence model); rpoB, DNA-directed RNA polymerase subunit beta (Q87A32; by sequence model); rpoC, DNA-directed RNA polymerase subunit beta' (Q87A33; by sequence model); rpoZ, DNA-directed RNA polymerase subunit omega (Q87DG6; by sequence model)
- Yaba-like disease virus (YLDV): RPO7, DNA-directed RNA polymerase 7 kDa subunit (Q9DHQ8)
- Yellow fever virus (isolate Angola/14FA/1971) (YFV): Genome polyprotein (Q1X881; by sequence model)
- Yellow fever virus (isolate Ethiopia/Couma/1961) (YFV): Genome polyprotein (Q074N0; by sequence model)
- Yellow fever virus (isolate Ivory Coast/1999) (YFV): Genome polyprotein (Q6J3P1; by sequence model)
- Yellow fever virus (isolate Ivory Coast/85-82H/1982) (YFV): Genome polyprotein (Q98803; by sequence model)
- Yellow fever virus (isolate Uganda/A7094A4/1948) (YFV): Genome polyprotein (Q1X880; by sequence model)
- Yellow fever virus (strain French neurotropic vaccine FNV) (YFV): Genome polyprotein (Q89277; by sequence model)
- Yellow fever virus (strain Ghana/Asibi/1927) (YFV): Genome polyprotein (Q6DV88; by sequence model)
- Yellow fever virus (strain Trinidad/TRINID79A/1979) (YFV): Genome polyprotein (Q9YRV3; by sequence model)
- Yersinia enterocolitica serotype O:8 / biotype 1B (strain NCTC 13174 / 8081): rpoZ, DNA-directed RNA polymerase subunit omega (A1JHV7; by sequence model); rpoB, DNA-directed RNA polymerase subunit beta (A1JII0; by sequence model); rpoC, DNA-directed RNA polymerase subunit beta' (A1JII1; by sequence model); rpoA, DNA-directed RNA polymerase subunit alpha (A1JS01; by sequence model)
- Yersinia pestis: rpoC, DNA-directed RNA polymerase subunit beta' (Q8D1H3; by sequence model); rpoB, DNA-directed RNA polymerase subunit beta (Q8ZAP5; by sequence model); rpoA, DNA-directed RNA polymerase subunit alpha (Q8ZJ87; by sequence model); rpoZ, DNA-directed RNA polymerase subunit omega (Q8ZJQ3; by sequence model)
- Yersinia pestis (strain Pestoides F): rpoA, DNA-directed RNA polymerase subunit alpha (A4TH15; by sequence model); rpoC, DNA-directed RNA polymerase subunit beta' (A4TS28; by sequence model); rpoB, DNA-directed RNA polymerase subunit beta (A4TS29; by sequence model); rpoZ, DNA-directed RNA polymerase subunit omega (A4TSE7; by sequence model)
- Yersinia pestis bv. Antiqua (strain Angola): rpoB, DNA-directed RNA polymerase subunit beta (A9R0H8; by sequence model); rpoC, DNA-directed RNA polymerase subunit beta' (A9R0H9; by sequence model); rpoZ, DNA-directed RNA polymerase subunit omega (A9R664; by sequence model)
- Yersinia pestis bv. Antiqua (strain Antiqua): rpoB, DNA-directed RNA polymerase subunit beta (Q1C1U1; by sequence model); rpoC, DNA-directed RNA polymerase subunit beta' (Q1C1U2; by sequence model); rpoZ, DNA-directed RNA polymerase subunit omega (Q1C257; by sequence model); rpoA, DNA-directed RNA polymerase subunit alpha (Q1C2X1; by sequence model)
- Yersinia pestis bv. Antiqua (strain Nepal516): rpoA, DNA-directed RNA polymerase subunit alpha (Q1CCW8; by sequence model); rpoZ, DNA-directed RNA polymerase subunit omega (Q1CCZ2; by sequence model); rpoC, DNA-directed RNA polymerase subunit beta' (Q1CN77; by sequence model); rpoB, DNA-directed RNA polymerase subunit beta (Q1CN78; by sequence model)
- Yersinia pseudotuberculosis serotype I (strain IP32953): rpoA, DNA-directed RNA polymerase subunit alpha (Q664U6; by sequence model); rpoC, DNA-directed RNA polymerase subunit beta' (Q66FQ1; by sequence model); rpoB, DNA-directed RNA polymerase subunit beta (Q66FQ2; by sequence model); rpoZ, DNA-directed RNA polymerase subunit omega (Q66GE6; by sequence model)
- Yersinia pseudotuberculosis serotype IB (strain PB1/+): rpoZ, DNA-directed RNA polymerase subunit omega (B2JYM2; by sequence model); rpoB, DNA-directed RNA polymerase subunit beta (B2K113; by sequence model); rpoC, DNA-directed RNA polymerase subunit beta' (B2K114; by sequence model)
- Yersinia pseudotuberculosis serotype O:1b (strain IP 31758): rpoZ, DNA-directed RNA polymerase subunit omega (A7FCR3; by sequence model); rpoC, DNA-directed RNA polymerase subunit beta' (A7FNI2; by sequence model); rpoB, DNA-directed RNA polymerase subunit beta (A7FNI3; by sequence model); rpoA, DNA-directed RNA polymerase subunit alpha (A7FNL0; by sequence model)
- Yersinia pseudotuberculosis serotype O:3 (strain YPIII): rpoB, DNA-directed RNA polymerase subunit beta (B1JJJ9; by sequence model); rpoC, DNA-directed RNA polymerase subunit beta' (B1JJK0; by sequence model); rpoZ, DNA-directed RNA polymerase subunit omega (B1JQZ5; by sequence model)
- Youcai mosaic virus (YoMV): Replicase large subunit (Q66220; by sequence model)
- Zaire ebolavirus (strain Kikwit-95) (ZEBOV) (Zaire Ebola virus): L, RNA-directed RNA polymerase L (Q6V1Q2; by sequence model)
- Zaire ebolavirus (strain Mayinga-76) (ZEBOV) (Zaire Ebola virus): L, RNA-directed RNA polymerase L (Q05318; by sequence model)
- Zea mays (Maize): rpoA, DNA-directed RNA polymerase subunit alpha (P09562; by sequence model); Probable DNA-directed RNA polymerase (P10581; by sequence model); rpoB, DNA-directed RNA polymerase subunit beta (P16023; by sequence model); rpoC1, DNA-directed RNA polymerase subunit beta' (P16024; by sequence model); rpoC2, DNA-directed RNA polymerase subunit beta'' (P16025; by sequence model)
- Zika virus (isolate ZIKV/Human/Cambodia/FSS13025/2010) (ZIKV): Genome polyprotein (A0A142I5B9; by sequence model)
- Zucchini yellow mosaic virus (strain California) (ZYMV): Genome polyprotein (P18479; by sequence model)
- Zucchini yellow mosaic virus (strain Reunion Island) (ZYMV): Genome polyprotein (Q89330; by sequence model)
- Zucchini yellow mosaic virus (strain Singapore) (ZYMV): Genome polyprotein (O36979; by sequence model)
- Zygnema circumcarinatum (Green alga): rpoB, DNA-directed RNA polymerase subunit beta (Q32RG0; by sequence model); rpoC1, DNA-directed RNA polymerase subunit beta' (Q32RG1; by sequence model); rpoC2, DNA-directed RNA polymerase subunit beta'' (Q32RG2; by sequence model); rpoA, DNA-directed RNA polymerase subunit alpha (Q32RM8; by sequence model)
- Zymomonas mobilis subsp. mobilis (strain ATCC 31821 / ZM4 / CP4): rpoZ, DNA-directed RNA polymerase subunit omega (Q5NLR6; by sequence model); rpoC, DNA-directed RNA polymerase subunit beta' (Q5NPK4; by sequence model); rpoB, DNA-directed RNA polymerase subunit beta (Q5NPK5; by sequence model); rpoA, DNA-directed RNA polymerase subunit alpha (Q5NQ40; by sequence model)

Literature: PMID:4946277, PMID:5289245, PMID:4501121
